F3
Organism: Homo sapiens
Protein name: Tissue factor

Ligands in cell-cell communication lists:
PLG (Plasminogen): listed by Baccin 2019 (via LIANA), CellTalkDB, Cellinker (via LIANA), ConnectomeDB2025, EMBRACE (via LIANA), LIANA consensus, LRdb, NicheNet v1, NicheNet v2, OmniPath ligrecextra, Ramilowski 2015, connectomeDB2020, iTALK; secreted ligand; literature supported; predicted; PMID 26198319, 32196115, 9490681
F7 (Coagulation factor VII): listed by Baccin 2019 (via LIANA), CellTalkDB, ConnectomeDB2025, EMBRACE (via LIANA), LIANA consensus, LRdb, NicheNet v1, NicheNet v2, OmniPath ligrecextra, Ramilowski 2015, connectomeDB2020, iTALK; secreted ligand; literature supported; stimulation; PMID 12787023, 9925787, 20045964, 8598903, 16621549, 25241761, 26694616, 15664864, 8940045, 16757484, 9414278, 31801825, 15913999, 16412633, 15504346, 16289811, 12954057, 17505107, 15522303, 18640965, 17456045, 15629154, 16510984, 16487703, 16125385, 16460932, 17145710, 15607748
F10 (Coagulation factor X): listed by Baccin 2019 (via LIANA), CellTalkDB, EMBRACE (via LIANA), LIANA consensus, LRdb, NicheNet v2, OmniPath ligrecextra, Ramilowski 2015, connectomeDB2020, iTALK; secreted ligand; literature supported; PMID 26198319, 32196115, 8702971
TFPI (Tissue factor pathway inhibitor): listed by CellTalkDB, EMBRACE (via LIANA), LIANA consensus, LRdb, NicheNet v1, NicheNet v2, OmniPath ligrecextra, Ramilowski 2015, iTALK; putative; predicted; inhibition; PMID 22197177
IL6 (Interleukin-6): listed by CellTalkDB, EMBRACE (via LIANA), LIANA consensus, LRdb, OmniPath ligrecextra, Ramilowski 2015, iTALK; putative; cytokine; PMID 32196115
F9 (Coagulation factor IX): listed by NicheNet v1; predicted
ULBP3 (UL16-binding protein 3): listed by NicheNet v2